Organism: Homo sapiens
Source: TRRUST v2
Content: regulatory links found by sentence-based text mining and checked by hand

Targets, direction not stated (1):
- ODC1 (ornithine decarboxylase 1): PMID 19960435

Transcription factor: MLX (MAX dimerization protein MLX)
